Heme A biosynthesis in Halalkalibacterium halodurans (strain ATCC BAA-125 / DSM 18197 / FERM 7344 / JCM 9153 / C-125) (Bacillus halodurans)

Class: Porphyrin-containing compound metabolism

Sub-pathway: heme A from heme O
Step 1 of 1: Heme A synthase, gene ctaA (BH2617), UniProt Q9K9M8, EC 1.17.99.9
  Fe(II)-heme o + 2 A + H2O => Fe(II)-heme a + 2 AH2 [RHEA:63388]
  Cofactors: heme b
  Location: Cell membrane; Multi-pass membrane protein
  Function: Catalyzes the conversion of heme O to heme A by two successive hydroxylations of the methyl group at C8. The first hydroxylation forms heme I, the second hydroxylation results in an unstable dihydroxymethyl group, which spontaneously dehydrates, resulting in the formyl group of heme A.
  Evidence for the pathway: by sequence model
